microRNA: hsa-miR-6760-5p
Species: Homo sapiens
Database: miRTarBase
Content: experimentally tested microRNA to target interactions; genes are those of the organism named

Weak evidence from HITS-CLIP, PMID 19536157 (1):
- STK35 (serine/threonine kinase 35)

Weak evidence from HITS-CLIP, PMID 23313552 (7):
NEK4, CAPZA1, GDPD5, ANKFY1, CAPZB, LMBR1L, SPINDOC

Weak evidence from HITS-CLIP, PMID 23706177 (2):
- AGXT2 (alanine--glyoxylate aminotransferase 2)
- CDKAL1 (CDKAL1 threonylcarbamoyladenosine tRNA methylthiotransferase)

Weak evidence from HITS-CLIP, PMID 23824327 (12):
SRP19 MRM3 SLC11A1 QRSL1 CCDC85C NKRF GTF3C3 AQR GASK1A ARSA C1QTNF6 NAV1

Weak evidence from HITS-CLIP, PMID 24906430 (2):
- BTBD9 (BTB domain containing 9)
- ITGA11 (integrin subunit alpha 11)

Weak evidence from HITS-CLIP, PMID 27418678 (2):
- NKAIN1 (sodium/potassium transporting ATPase interacting 1)
- ADAMTS17 (ADAM metallopeptidase with thrombospondin type 1 motif 17)

Weak evidence from PAR-CLIP, PMID 20371350 (6):
LRRC3C, ZNF703, CENPQ, SAMD14, GOSR1, GPR173

Weak evidence from PAR-CLIP, PMID 21572407 (5):
- GTPBP2 (GTP binding protein 2)
- NKIRAS2 (NFKB inhibitor interacting Ras like 2)
- OTUD7B (OTU deubiquitinase 7B)
- TXLNG (taxilin gamma)
- ZNF566 (zinc finger protein 566)

Weak evidence from PAR-CLIP, PMID 22012620 (4):
- ACTR2 (actin related protein 2)
- MED28 (mediator complex subunit 28)
- EDA2R (ectodysplasin A2 receptor)
- FANCC (FA complementation group C)

Weak evidence from PAR-CLIP, PMID 22100165 (6):
FBXW11 OSBP PLXNA2 RAB6B SLC25A44 ZDHHC3

Weak evidence from PAR-CLIP, PMID 22291592 (2):
GJA5 RGS6

Weak evidence from PAR-CLIP, PMID 23446348 (8):
AKR1B10, GTF2F1, HMGN2, KIF6, SEPTIN2, TMEM167A, TUBB2A, WBP2

Weak evidence from PAR-CLIP, PMID 23592263 (102):
- ACTR3B (actin related protein 3B)
- AKR7A2 (aldo-keto reductase family 7 member A2)
- ALDH9A1 (aldehyde dehydrogenase 9 family member A1)
- ALS2CL (ALS2 C-terminal like)
- AMD1 (adenosylmethionine decarboxylase 1)
- ANKRD45 (ankyrin repeat domain 45)
- ARF3 (ARF GTPase 3)
- ARHGAP31 (Rho GTPase activating protein 31)
- ARHGEF6 (Rac/Cdc42 guanine nucleotide exchange factor 6)
- ASTN2 (astrotactin 2)
- ATP2A3 (ATPase sarcoplasmic/endoplasmic reticulum Ca2+ transporting 3)
- ATP6V1F (ATPase H+ transporting V1 subunit F)
- BARHL1 (BarH like homeobox 1)
- BTG2 (BTG anti-proliferation factor 2)
- CANX (calnexin)
- CCL22 (C-C motif chemokine ligand 22)
- CCND2 (cyclin D2)
- CES2 (carboxylesterase 2)
- CHRDL1 (chordin like 1)
- CNNM4 (cyclin and CBS domain divalent metal cation transport mediator 4)
- CNOT6L (CCR4-NOT transcription complex subunit 6 like)
- COL5A1 (collagen type V alpha 1 chain)
- DCX (doublecortin)
- DLX6 (distal-less homeobox 6)
- DNLZ (DNL-type zinc finger)
- DPF1 (double PHD fingers 1)
- DUSP7 (dual specificity phosphatase 7)
- ENTPD7 (ectonucleoside triphosphate diphosphohydrolase 7)
- ERC1 (ELKS/RAB6-interacting/CAST family member 1)
- FKBP5 (FKBP prolyl isomerase 5)
- G3BP1 (G3BP stress granule assembly factor 1)
- GATA6 (GATA binding protein 6)
- GFRA1 (GDNF family receptor alpha 1)
- GLYR1 (glyoxylate reductase 1 homolog)
- HAP1 (huntingtin associated protein 1)
- HOXC4 (homeobox C4)
- IDH3A (isocitrate dehydrogenase (NAD(+)) 3 catalytic subunit alpha)
- IGFBP4 (insulin like growth factor binding protein 4)
- KCTD15 (potassium channel tetramerization domain containing 15)
- KDM5C (lysine demethylase 5C)
- KHSRP (KH-type splicing regulatory protein)
- KIAA0513 (KIAA0513)
- KIF2C (kinesin family member 2C)
- LCLAT1 (lysocardiolipin acyltransferase 1)
- LINC02691 (long independently transcribed non-coding RNA 2691)
- LRRC20 (leucine rich repeat containing 20)
- MICOS10-NBL1 (MICOS10-NBL1 readthrough)
- MIDEAS (mitotic deacetylase associated SANT domain protein)
- MRE11 (MRE11 double strand break repair nuclease)
- MYBL1 (MYB proto-oncogene like 1)
- MYH14 (myosin heavy chain 14)
- NBL1 (NBL1, DAN family BMP antagonist)
- NDUFA5 (NADH:ubiquinone oxidoreductase subunit A5)
- NFAT5 (nuclear factor of activated T cells 5)
- NID1 (nidogen 1)
- NLGN2 (neuroligin 2)
- NPTXR (neuronal pentraxin receptor)
- PDE4A (phosphodiesterase 4A)
- PEDS1 (plasmanylethanolamine desaturase 1)
- PEDS1-UBE2V1 (PEDS1-UBE2V1 readthrough)
- PIP4K2A (phosphatidylinositol-5-phosphate 4-kinase type 2 alpha)
- PPFIA3 (PPFI scaffold protein A3)
- PSMD11 (proteasome 26S subunit, non-ATPase 11)
- PSME3 (proteasome activator subunit 3)
- RAB5B (RAB5B, member RAS oncogene family)
- REPIN1 (replication initiator 1)
- RPL36 (ribosomal protein L36)
- RTKN (rhotekin)
- SAA1 (serum amyloid A1)
- SCD (stearoyl-CoA desaturase)
- SEMA4G (semaphorin 4G)
- SLC22A23 (solute carrier family 22 member 23)
- SLC2A14 (solute carrier family 2 member 14)
- SND1 (staphylococcal nuclease and tudor domain containing 1)
- SP2 (Sp2 transcription factor)
- SRPRB (SRP receptor subunit beta)
- STAT3 (signal transducer and activator of transcription 3)
- SYT7 (synaptotagmin 7)
- TAF12 (TATA-box binding protein associated factor 12)
- TBC1D13 (TBC1 domain family member 13)
- TFDP1 (transcription factor Dp-1)
- TJP3 (tight junction protein 3)
- TLE3 (TLE family member 3, transcriptional corepressor)
- TM9SF1 (transmembrane 9 superfamily member 1)
- TMEM63A (transmembrane protein 63A)
- TMPRSS5 (transmembrane serine protease 5)
- TP53 (tumor protein p53)
- TPM2 (tropomyosin 2)
- TRAF6 (TNF receptor associated factor 6)
- TSEN54 (tRNA splicing endonuclease subunit 54)
- TSPYL4 (TSPY like 4)
- UBE2V1 (ubiquitin conjugating enzyme E2 V1)
- WDTC1 (WD and tetratricopeptide repeats 1)
- ZBTB34 (zinc finger and BTB domain containing 34)
- ZC3H12B (zinc finger CCCH-type containing 12B)
- ZC3HAV1L (ZC3HAV1 like)
- ZNF134 (zinc finger protein 134)
- ZNF34 (zinc finger protein 34)
- ZNF444 (zinc finger protein 444)
- ZNF619 (zinc finger protein 619)
- ZNF70 (zinc finger protein 70)
- ZNF740 (zinc finger protein 740)

Weak evidence from PAR-CLIP, PMID 23708386 (1):
MON1B

Weak evidence from PAR-CLIP, PMID 24398324 (10):
CCDC88A, GIGYF1, SBK1, RBPJL, HOXC6, CREB3L2, CCDC50, IKBKG, CHRM3, HOXB8

Weak evidence from PAR-CLIP, PMID 26701625 (44):
- AGAP1 (ArfGAP with GTPase domain, ankyrin repeat and PH domain 1)
- ARHGAP39 (Rho GTPase activating protein 39)
- BICDL1 (BICD family like cargo adaptor 1)
- CASTOR2 (cytosolic arginine sensor for mTORC1 subunit 2)
- CBX6 (chromobox 6)
- CDR2L (cerebellar degeneration related protein 2 like)
- CEBPB (CCAAT enhancer binding protein beta)
- CFL1 (cofilin 1)
- CLUH (CLUH binding protein of NUMT mRNA)
- DCAF11 (DDB1 and CUL4 associated factor 11)
- ELFN2 (extracellular leucine rich repeat and fibronectin type III domain containing 2)
- FGFR1 (fibroblast growth factor receptor 1)
- FOXK1 (forkhead box K1)
- HDGF (heparin binding growth factor)
- HMGA2 (high mobility group AT-hook 2)
- HNRNPA0 (heterogeneous nuclear ribonucleoprotein A0)
- IP6K1 (inositol hexakisphosphate kinase 1)
- MAP2K3 (mitogen-activated protein kinase kinase 3)
- MDFI (MyoD family inhibitor)
- MLF2 (myeloid leukemia factor 2)
- NFE2L1 (NFE2 like bZIP transcription factor 1)
- NFIC (nuclear factor I C)
- PGAP4 (post-GPI attachment to proteins GalNAc transferase 4)
- POLE3 (DNA polymerase epsilon 3, accessory subunit)
- PPP1R13L (protein phosphatase 1 regulatory subunit 13 like)
- PROSER2 (proline and serine rich 2)
- PRSS8 (serine protease 8)
- PTPA (protein phosphatase 2 phosphatase activator)
- PTPN6 (protein tyrosine phosphatase non-receptor type 6)
- REEP4 (receptor accessory protein 4)
- RNH1 (ribonuclease/angiogenin inhibitor 1)
- RNMT (RNA guanine-7 methyltransferase)
- SBNO1 (strawberry notch homolog 1)
- SELENON (selenoprotein N)
- SFT2D2 (SFT2 domain containing 2)
- SLC6A17 (solute carrier family 6 member 17)
- SLC7A5 (solute carrier family 7 member 5)
- SPRY4 (sprouty RTK signaling antagonist 4)
- SPRYD3 (SPRY domain containing 3)
- TM9SF4 (transmembrane 9 superfamily member 4)
- TUBB (tubulin beta class I)
- UBR4 (ubiquitin protein ligase E3 component n-recognin 4)
- ZBTB20 (zinc finger and BTB domain containing 20)
- ZNF471 (zinc finger protein 471)

Weak evidence from PAR-CLIP, PMID 27292025 (13):
ARL6IP1 BROX HHIP IER5 IGSF8 LNPEP MARVELD1 MICAL2 MORC4 SIGLEC10 TMEM216 WNT8B ZIC2
